Reaction catalysed:
- (19E)-geissoschizine + NADP(+) = 4,21-dehydrogeissoschizine + NADPH
Rhea reactions: (19E)-geissoschizine + NADP(+) = 4,21-dehydrogeissoschizine + NADPH (RHEA:11376)
Cofactors recorded on its proteins: Zn(2+) (3)
Pathways recorded on its proteins:
- Alkaloid biosynthesis (2)
- Alkaloid biosynthesis; ajmaline biosynthesis (1)

Swiss-Prot proteins (3 in 3 organisms):
- Alstonia scholaris (Dogbane) (Echites scholaris): GS (A0A9E7LUR3)
- Catharanthus roseus (Madagascar periwinkle) (Vinca rosea): GS (W8JWW7)
- Rauvolfia serpentina (Serpentine wood) (Ophioxylon serpentinum): GS (P0DXJ1)

This is EC 1.3.1.36, geissoschizine dehydrogenase.
Class: Oxidoreductases (EC 1.-.-.-) > Acting on the CH-CH group of donors (EC 1.3.-.-) > With NAD(+) or NADP(+) as acceptor (EC 1.3.1.-)
Comments:
- Involved in the interconversion of heteroyohimbine alkaloids in Catharanthus roseus.
